Organism: Homo sapiens

Receptors in cell-cell communication lists:
- CNTN1 (Contactin-1): listed by Baccin 2019 (via LIANA), CellTalkDB, Cellinker (via LIANA), ConnectomeDB2025, EMBRACE (via LIANA), LIANA consensus, LRdb, NicheNet v1, NicheNet v2, OmniPath ligrecextra, Ramilowski 2015, connectomeDB2020, iTALK; secreted ligand; inferred from the human pair; literature supported; predicted; PMID 30629639, 10103110
- EGFR (Epidermal growth factor receptor): listed by Baccin 2019 (via LIANA), CellTalkDB, Cellinker (via LIANA), ConnectomeDB2025, EMBRACE (via LIANA), LIANA consensus, LRdb, NicheNet v1, NicheNet v2, OmniPath ligrecextra, Ramilowski 2015, connectomeDB2020, iTALK; secreted ligand; inferred from the human pair; literature supported; predicted; stimulation; PMID 11470832
- ITGA7 (Integrin alpha-7): listed by CellTalkDB, Cellinker (via LIANA), ConnectomeDB2025, EMBRACE (via LIANA), LIANA consensus, LRdb, NicheNet v1, NicheNet v2, OmniPath ligrecextra, Ramilowski 2015, connectomeDB2020, iTALK; secreted ligand; inferred from the human pair; literature supported; predicted; stimulation; PMID 14715956
- PTPRB (Receptor-type tyrosine-protein phosphatase beta): listed by CellTalkDB, Cellinker (via LIANA), ConnectomeDB2025, EMBRACE (via LIANA), LIANA consensus, LRdb, NicheNet v1, NicheNet v2, OmniPath ligrecextra, Ramilowski 2015, connectomeDB2020, iTALK; secreted ligand; literature supported; predicted; PMID 11313993
- PTPRZ1 (Receptor-type tyrosine-protein phosphatase zeta): listed by Baccin 2019 (via LIANA), ConnectomeDB2025, EMBRACE (via LIANA), ICELLNET v2, LIANA consensus, LRdb, NicheNet v2, OmniPath ligrecextra, Ramilowski 2015, connectomeDB2020, iTALK; secreted ligand; putative; PMID 11313993, 20689858, 37356715
- SDC1 (Syndecan-1): listed by CellChatDB (via LIANA), CellChatDB v2, CellTalkDB, EMBRACE (via LIANA), LIANA consensus, LRdb, NicheNet v1, NicheNet v2, OmniPath ligrecextra, Ramilowski 2015, iTALK; TENASCIN signalling; ecm-receptor; KEGG: hsa04512; putative; stimulation; PMID 32196115
- ITGA5 (Integrin alpha-5): listed by CellTalkDB, Cellinker (via LIANA), EMBRACE (via LIANA), LIANA consensus, LRdb, NicheNet v1, NicheNet v2, OmniPath ligrecextra, Ramilowski 2015, iTALK; literature supported; predicted; stimulation; PMID 9314546
- ITGAV (Integrin alpha-V): listed by CellTalkDB, ConnectomeDB2025, EMBRACE (via LIANA), LRdb, NicheNet v1, NicheNet v2, OmniPath ligrecextra, Ramilowski 2015, connectomeDB2020, iTALK; secreted ligand; putative; stimulation; PMID 32196115, 9314546, 7693733, 9219848
- ITGB1 (Integrin beta-1): listed by CellTalkDB, ConnectomeDB2025, EMBRACE (via LIANA), LRdb, NicheNet v1, NicheNet v2, OmniPath ligrecextra, Ramilowski 2015, connectomeDB2020, iTALK; secreted ligand; literature supported; stimulation; PMID 14715956, 29259017, 7693733, 9219848
- SDC4 (Syndecan-4): listed by CellChatDB (via LIANA), CellChatDB v2, CellTalkDB, EMBRACE (via LIANA), ICELLNET v2, LIANA consensus, LRdb, OmniPath ligrecextra, Ramilowski 2015, iTALK; TENASCIN signalling; ecm-receptor; KEGG: hsa04512; Cell adhesion; putative; stimulation; PMID 11731446, 19723805
- ITGA2 (Integrin alpha-2): listed by CellTalkDB, ConnectomeDB2025, EMBRACE (via LIANA), LIANA consensus, LRdb, NicheNet v1, OmniPath ligrecextra, Ramilowski 2015, iTALK; putative; predicted; stimulation; PMID 26055518, 7693733, 9219848
- ITGA8 (Integrin alpha-8): listed by CellTalkDB, ConnectomeDB2025, EMBRACE (via LIANA), LRdb, NicheNet v1, NicheNet v2, OmniPath ligrecextra, Ramilowski 2015, iTALK; putative; stimulation; PMID 26055518, 7559467
- ITGA9 (Integrin alpha-9): listed by CellTalkDB, ConnectomeDB2025, EMBRACE (via LIANA), LRdb, NicheNet v1, NicheNet v2, OmniPath ligrecextra, Ramilowski 2015, iTALK; putative; stimulation; PMID 32196115, 29259017
- ITGA9+ITGB1: listed by Baccin 2019 (via LIANA), CellChatDB (via LIANA), CellChatDB v2, CellPhoneDB (via LIANA), Cellinker (via LIANA), LIANA consensus, OmniPath ligrecextra; TENASCIN signalling; ecm-receptor; KEGG: hsa04512; stimulation; PMID 16988024, 24241034, 14715956
- ITGAV+ITGB3: listed by Baccin 2019 (via LIANA), CellChatDB (via LIANA), CellChatDB v2, CellPhoneDB (via LIANA), CellPhoneDB v5, LIANA consensus, OmniPath ligrecextra; TENASCIN signalling; ecm-receptor; KEGG: hsa04512; Adhesion by tenascin; ligand-receptor; stimulation; PMID 16988024, 9314546, 38058842
- ITGAV+ITGB6: listed by Baccin 2019 (via LIANA), CellChatDB (via LIANA), CellChatDB v2, CellPhoneDB (via LIANA), CellPhoneDB v5, LIANA consensus, OmniPath ligrecextra; TENASCIN signalling; ecm-receptor; KEGG: hsa04512; Adhesion by tenascin; ligand-receptor; PMID 23958855
- ITGB3 (Integrin beta-3): listed by CellTalkDB, ConnectomeDB2025, LRdb, NicheNet v1, NicheNet v2, OmniPath ligrecextra, connectomeDB2020; secreted ligand; stimulation; PMID 26055518, 7693733, 9314546, 10747940
- ITGA8+ITGB1: listed by Baccin 2019 (via LIANA), CellChatDB (via LIANA), CellChatDB v2, CellPhoneDB (via LIANA), LIANA consensus, OmniPath ligrecextra; TENASCIN signalling; ecm-receptor; KEGG: hsa04512; stimulation; PMID 16988024, 7559467
- ITGB6 (Integrin beta-6): listed by CellTalkDB, ConnectomeDB2025, LRdb, NicheNet v1, NicheNet v2, OmniPath ligrecextra; stimulation; PMID 26055518, 8798654, 23958855
- NT5E (5'-nucleotidase): listed by EMBRACE (via LIANA), LRdb, OmniPath ligrecextra, Ramilowski 2015, iTALK; putative
- ITGA2B+ITGB3: listed by CellChatDB (via LIANA), CellChatDB v2, LIANA consensus, OmniPath ligrecextra; TENASCIN signalling; ecm-receptor; KEGG: hsa04512
- CNTN2 (Contactin-2): listed by ConnectomeDB2025; inferred from the human pair; PMID 8663515
- FN1 (Fibronectin): listed by ConnectomeDB2025; inferred from the human pair; PMID 11731446
- ITGAX (Integrin alpha-X): listed by NicheNet v1; predicted
- ITGB1+ITGA4: listed by CellPhoneDB v5; Adhesion by tenascin; ligand-receptor
- ITGB1+ITGA7: listed by ICELLNET v2; Cell adhesion; PMID 14715956
- ITGB1+ITGA8: listed by CellPhoneDB v5; Adhesion by tenascin; ligand-receptor
- ITGB1+ITGA9: listed by CellPhoneDB v5; Adhesion by tenascin; ligand-receptor
- ITGB3+ITGAV: listed by ICELLNET v2; Cell adhesion; PMID 9314546
- SDC3 (Syndecan-3): listed by NicheNet v1; predicted
- TLR4 (Toll-like receptor 4): listed by ConnectomeDB2025; PMID 29150600

Ligand: TNC
Protein name: Tenascin